Relations of Homo sapiens CYP19A1 in HumanCyc, through Pathway Commons
These relations were computed from reaction records, so a cited paper may support only one of the underlying steps.

CYP19A1 catalyses a step that follows the step catalysed by AKR1C3 [PMID 4370479, 11751016, 16030167, 16054388, 16080194, 19010312 and 2 more]; HSD17B2 [PMID 4370479, 9435150, 11940569, 12568797, 12628686, 16024248 and 12 more]; HSD17B3 [PMID 2171939, 2197970, 4370479, 8075637, 8076586, 8547185 and 8 more]; HSD17B6 [PMID 4370479]; HSD3B1 [PMID 2171939, 2243100, 2770297, 4370479, 8076586, 8265607 and 15 more]; HSD3B2 [PMID 2171939, 2243100, 2770297, 4370479, 8076586, 8265607 and 4 more].
CYP19A1 catalyses a step that precedes the step catalysed by HSD17B2 [PMID 4370479, 9435150, 11940569, 12568797, 16024248, 16030167 and 5 more]; MTHFD1 [PMID 1881876, 2171939, 3053686, 3871768, 4370479, 8076586]; MTHFD1L [PMID 4370479, 16171773]; SULT1E1 [PMID 4370479, 9435150, 11301044, 16024248, 16030167, 16054388 and 7 more].